Automatic matches of the figure's words to Homo sapiens gene names (unchecked): STEAP3, ACSL4, ADA, LPCAT3, SLC7A11, SLC3A2, LOX, GCH1, GPX4, DHODH

Caption: Core molecular pathways regulating ferroptosis. (a) Iron Metabolism: Iron uptake and ferritinophagy expand the labile Fe2+ pool, which drives reactive oxygen species (ROS) production via the Fenton reaction. (b) Lipid Metabolism: Polyunsaturated fatty acids (PUFAs) are incorporated into membrane phospholipids by ACSL4 and LPCAT3, creating vulnerable substrates for peroxidation. (c) Antioxidant Defense: The System Xc−–GSH–GPX4 axis is the key defense mechanism, where GPX4 uses glutathione (GSH) to neutralize lipid peroxides. This pathway can be blocked by inhibitors like erastin and RSL3, leading to lipid peroxidation and ferroptosis
Paper: Targeting Ferroptosis in Sensorineural Hearing Loss: A Mechanistic Review of Therapeutic Opportunities. Han Liu, et al. Curr Issues Mol Biol. 2025 Nov;47(11). PMC12651902, F1
Pathway figure: Core molecular pathways regulating ferroptosis
